Adam12
Organism: Mus musculus
Protein name: Disintegrin and metalloproteinase domain-containing protein 12

Ligands in cell-cell communication lists:
- Sdc4 (Syndecan-4): listed by Baccin 2020; most lists have ligand and receptor the other way round; membrane ligand; curators' verdict: correct; PMID 12509413